FGFR1
Danio rerio, iPTMnet

Note: the organism is that of the substrates

Substrates (phosphorylation sites) (1):
- amotl2a (angiomotin like 2a): Y103 (UniProt); PMID 21937427
